Pathway figure: Potent and Selective CK2 Kinase Inhibitors with Effects on Wnt Pathway Signaling in Vivo
Paper: Potent and Selective CK2 Kinase Inhibitors with Effects on Wnt Pathway Signaling in Vivo. James E. Dowling, et al. ACS Med Chem Lett. 2016 Mar 10;7(3):300-305. PMC4789659, F4
Possible Homo sapiens genes, matched automatically to the figure's text: HIPK4, HIPK1, HIPK3, HIPK2, DAPK3, DAPK1, DAPK2, DYRK2

Caption: Kinase selectivity profile for 7h when tested at a concentration of 0.1 μM against a panel of 402 kinases.
